Caption: Rickettsia metabolic network reconstruction highlights reductive genome evolution and addiction to host cell metabolites. The network focuses on the biosynthesis pathways discussed in the text. For brevity, pathways for most amino acids are not shown. Red stars indicate six pathway holes (see ). GLY, glycolysis; MEP/DOXP, nonmevalonate terpenoid biosynthesis; THF, 5,6,7,8-THF; GSH, glutathione. (A) Theoretical Rickettsia metabolic network in the absence of imported metabolites. Rickettsia metabolic pathways are supplemented with typical Gram-negative biosynthetic pathways to create a complete metabolic network. (B) Reconstructed Rickettsia metabolic network, including imported metabolites. Pathways removed from panel A have been purged from Rickettsia genomes throughout evolution, a consequence of pilfering of metabolites from the eukaryotic host. Red ellipses, metabolites known to be imported by Rickettsia species; yellow ellipses, metabolites predicted to be imported on the basis of metabolic network reconstruction. The import of S-adenosyl-l-methionine, phosphorylcholine, and the majority of amino acids is not included in the reconstruction. Pathway lines are highlighted in red to indicate cofactors that are synthesized directly from imported metabolites. Additionally, if the cofactor is directly imported from the host, the pathway line is yellow. The network is based on a phylogenomics analyses of 84 Rickettsia genomes (see ).
Paper: Wholly Rickettsia! Reconstructed Metabolic Profile of the Quintessential Bacterial Parasite of Eukaryotic Cells. Timothy P. Driscoll, et al. mBio. 2017 Sep-Oct;8(5):e00859-17. PMC5615194, F7
Pathway figure: Rickettsia metabolic network reconstruction highlights reductive genome evolution and addiction to host cell metabolites
